Cyp3a41a, cytochrome P450, family 3, subfamily a, polypeptide 41A (Mus musculus)
============================================================

Lipid-related gene in the LIPID MAPS Proteome Database (LMP000724). Gene ID 53973. UniProt Q9JMA7.

Synonyms: Cyp3a41
Alternate names: cytochrome P450 3A41; steroid inducible; cytochrome P450, steroid inducible 3a41; cytochrome P450, family 3, subfamily a, polypeptide 41
Map Location: 5 G2 5 85.17 cM
EC Number: 1.14.14.1
Catalytic Activity: RH + reduced flavoprotein + O(2) = ROH + oxidized flavoprotein + H(2)O.
Cofactor: Name=heme; Xref=ChEBI:CHEBI:30413; Evidence={ECO:0000250};
Similarity: Belongs to the cytochrome P450 family. {ECO:0000305}.
Subcellular Location: Endoplasmic reticulum membrane {ECO:0000305}; Peripheral membrane protein {ECO:0000305}. Microsome membrane {ECO:0000305}; Peripheral membrane protein {ECO:0000305}.
Tissue Specificity: Expressed in liver. Also expressed in the kidneys of female mice, with traces in the stomach, ovary, and heart of female mice and in the testis of male mice.
KEGG pathways: Chemical carcinogenesis; Linoleic acid metabolism; Retinol metabolism; Steroid hormone biosynthesis
GO function: heme binding (IEA); iron ion binding (IEA)
GO component: endoplasmic reticulum (IEA); membrane (IEA); Faromatase activity (IEA)
Domains: Cytochrome P450; Cytochrome P450, conserved site; Cytochrome P450, E-class, CYP3A; Cytochrome P450, E-class, group II